MNXR178710: TRANS-RXNAVI-26433.ce.brachyexp.APIOSE_APIOSE

Reaction: aldehydo-D-apiose (MNXM734756) [side 1] = aldehydo-D-apiose (MNXM734756) [side 2]
Mass and charge balanced. Transport between compartments.
Compounds:
- aldehydo-D-apiose (MNXM734756; chebi:16689), C5H10O5, charge 0, SMILES O=C[C@H](O)C(O)(CO)CO

The same reaction in each source database:
- ModelSEED rxn29374 (TRANS-RXNAVI-26433.ce.brachyexp.APIOSE_APIOSE): D-Apiose [outside] = D-Apiose [inside]
- VMH APIO_Dtex: D-Apiose (rare sugar in rhamnogalacturonan II) [extracellular] => D-Apiose (rare sugar in rhamnogalacturonan II) [periplasm]
